SGTA: innate immunity interactions
Curated in InnateDB. Organism: Homo sapiens.

IRF3 interacts with SGTA (physical association). coimmunoprecipitation, epithelial cell, embryonic kidney cell line, PMID 21988832; affinity chromatography technology, PMID 21988832
IRF5 interacts with SGTA (physical association). coimmunoprecipitation, epithelial cell, embryonic kidney cell line, PMID 21988832; affinity chromatography technology, PMID 21988832